# BPSS0970 regulon

Organism: Burkholderia mallei ATCC 23344
Source: RegPrecise 3
Regulator type: Transcription factor
Size: 2 genes in 1 operons
Method: comparative genomics reconstruction; positions are relative to the first gene's start codon

Regulated operons:
- fdhA2-COG3781. Site: AACTGTGCTCTTTTT-(10)-AGGTGTGCTCCCGCC at -66 (score 9.1). Genes: fdhA2 (BMAA1254): Putative formate dehydrogenase oxidoreductase protein; COG3781 (BMAA1255): putative membrane protein.

Regulator family: GntR/MocR
Regulator locus tag: BMAA1253
Regulog: BPSS0970 - Burkholderia
